Glycerophospholipid metabolism in Actinobacillus pleuropneumoniae serotype 5b (strain L20)

Class: Membrane lipid metabolism

Member: Glycerol-3-phosphate dehydrogenase [NAD(P)+], gene gpsA (APL_1510), UniProt A3N2F8, EC 1.1.1.94
  dihydroxyacetone phosphate + NADH + H(+) => sn-glycerol 3-phosphate + NAD(+) [RHEA:11092]
  dihydroxyacetone phosphate + NADPH + H(+) => sn-glycerol 3-phosphate + NADP(+) [RHEA:11096]
  Location: Cytoplasm
  Evidence for the pathway: by sequence model
